Pathway figure: p53, Cyclin-dependent Kinase and Abnormal Amplification of Centrosomes
Paper: p53, Cyclin-dependent Kinase and Abnormal Amplification of Centrosomes. Kenji Fukasawa. Biochim Biophys Acta. ;1786(1):15-23. PMC2647860, F7
Text mining of the figure suggests these Homo sapiens genes: PLK1, CDC25C, CDC25B, CDC25A

Caption: The G2/M checkpoints in response to DNA damage are exerted through the p53-dependent and p53-independent pathways, both of which target CDK1-cyclin B. Both p53-dependent and - independent G2/M checkpoint responses are triggered by activation of ATM/ATR and CHK1/CHK2 kinases. In the p53-independent pathway, CHK1 and CHK2 phosphorylate and inhibit CDC25A, B and C. CHK1 also inhibits the activity of PLK1, which is known to activate CDC25C. CHK1 also appears to suppress CDC25B by blocking the access of CDC25B to centrosomally localized CDK1-cyclin B (initial activation of CDK1-cyclin B is thought to occur at centrosomes) [, ]. CHK1 also phosphorylates and up-regulates the activity of WEE1 kinase that catalyzes the inhibitory phosphorylation of CDK1. All these events block the activation of CDK1-cyclin B in a concerted fashion, resulting in late G2 arrest. In the p53-dependent pathway, ATM/ATR and CHK1/CHK2 phosphorylate and stabilize p53, which in turn up-regulates p21. p21 then suppresses the activity of CDK1-cyclin B, leading to late G2 arrest. This G2 arrest provides time for centrosomes to regain duplication competency and re-duplicate. However, CDK2 activity is still required for centrosomes to re-duplicate. In late G2 phase, high levels of already active form of CDK2 (mostly complexed with cyclin A) are present. In cells arrested by the G2/M checkpoint responses, those CDK2 kinases remain active even efficient inhibition of CDC25s. However, if the intact p53-dependent pathway is present, centrosome re-duplication is blocked by the p21-mediated suppression of the CDK2 activity. In contrast, in the absence of the p53-dependent pathway, centrosomes re-duplication is continuously triggered by active CDK2-cyclin E/A.
